Curated chemical-gene interactions, Comparative Toxicogenomics Database
Organism: Rattus norvegicus

Interactions in context:
- [BRL 44408 binds to and results in decreased activity of ADRA2A protein] inhibits the reaction [the compound inhibits the reaction [Potassium results in increased secretion of Norepinephrine]] (PMID 11312645)
- [Tiletamine co-treated with the compound co-treated with Tramadol] results in increased expression of PRKAA1 mRNA (PMID 31276069)
- [Tiletamine co-treated with the compound co-treated with Tramadol] results in increased expression of PRKAA2 mRNA (PMID 31276069)

Effects on cell and tissue processes:
- [Ketamine co-treated with the compound] results in increased calcium-mediated signaling, in Neocortex, Pyramidal Cells (PMID 18199815)
- Enalapril inhibits the reaction [the compound results in increased regulation of blood pressure], in Blood Vessels (PMID 2899445)
- [Ketamine co-treated with the compound] results in decreased regulation of blood pressure, in Cardiovascular System (PMID 9841938)
- the compound results in increased regulation of blood pressure, in Blood Vessels (PMID 2899445)
- [Ketamine co-treated with the compound] results in decreased regulation of heart rate, in Heart (PMID 16828118, 9841938)
- [Ketamine co-treated with the compound] affects regulation of transmission of nerve impulse, in Brain (PMID 12494316)
- Enalapril inhibits the reaction [the compound results in increased vasoconstriction], in Kidney (PMID 2899445)
- Enalapril inhibits the reaction [the compound results in increased vasoconstriction], in Testis (PMID 2899445)
- Enalapril inhibits the reaction [the compound results in increased vasoconstriction], in Adipose Tissue (PMID 2899445)
- Enalapril inhibits the reaction [the compound results in increased vasoconstriction], in Gastrointestinal Tract (PMID 2899445)
- [Ketamine co-treated with the compound] inhibits the reaction [Norepinephrine results in increased vasoconstriction], in Mesenteric Arteries, Arterioles (PMID 16828118)
- the compound inhibits the reaction [Norepinephrine results in increased vasoconstriction], in Carotid Arteries (PMID 1974660)
- the compound results in increased vasoconstriction, in Kidney (PMID 2899445)
- the compound results in increased vasoconstriction, in Testis (PMID 2899445)
- the compound results in increased vasoconstriction, in Adipose Tissue (PMID 2899445)
- the compound results in increased vasoconstriction, in Gastrointestinal Tract (PMID 2899445)

Compound: Xylazine (MeSH D014991)
